ANAPC11 (Homo sapiens): relations recorded in Recon X
Pathway Commons derived these pairs by rule from the database's reactions. Any PMIDs belong to those reactions, and may not test the pair.

ANAPC11 catalyses a step that follows the step catalysed by HIRIP3 [PMID 10479480].
ANAPC11 catalyses a step that precedes the step catalysed by HIRIP3 [PMID 10479480].
ANAPC11 controls consumption of stearoyl-CoA(4-) [PMID 10479480]; trans-2-octadecenoyl-CoA [PMID 10479480].
ANAPC11 controls production of stearoyl-CoA(4-) [PMID 10479480]; trans-2-octadecenoyl-CoA [PMID 10479480].